YGR064W (SGD:S000003296)
Organism: Saccharomyces cerevisiae S288C
Type: Gene Ontology causal activity model

Annotated activities:
- YGR064W acts in regulation of cell size [high throughput mutant phenotypic: PMID 12089449]
- YGR064W has no recorded molecular function [no data found: GO_REF:0000015]
Other statements:
- YGR064W has no recorded location [no data found: GO_REF:0000015]